Glycolysis in Mycosarcoma maydis (Corn smut fungus) (Ustilago maydis)

Class: Carbohydrate degradation

Sub-pathway: pyruvate from D-glyceraldehyde 3-phosphate
Step 1 of 5: Glyceraldehyde-3-phosphate dehydrogenase, gene GAPD, UniProt P09317, EC 1.2.1.12
  D-glyceraldehyde 3-phosphate + phosphate + NAD(+) = (2R)-3-phospho-glyceroyl phosphate + NADH + H(+) [RHEA:10300]
  Location: Cytoplasm
